syringaresinol
Mus musculus, Comparative Toxicogenomics Database, MeSH C042192

Interactions in context:
- syringaresinol inhibits the reaction [Lipopolysaccharides results in increased expression of PTGS2 protein] (PMID 21191767)

Effects on cell and tissue processes:
- syringaresinol inhibits the reaction [[Lipopolysaccharides results in increased cyclooxygenase pathway] which results in increased secretion of Dinoprostone], in RAW 264.7 Cells (PMID 21191767)
- syringaresinol inhibits the reaction [[Lipopolysaccharides results in increased nitric oxide production involved in inflammatory response] which results in increased secretion of Nitric Oxide], in RAW 264.7 Cells (PMID 21191767)
- syringaresinol inhibits the reaction [[Lipopolysaccharides results in increased positive regulation of nitric oxide biosynthetic process] which results in increased secretion of Nitric Oxide], in RAW 264.7 Cells (PMID 21191767)
- syringaresinol inhibits the reaction [[Lipopolysaccharides results in increased prostaglandin production involved in inflammatory response] which results in increased secretion of Dinoprostone], in RAW 264.7 Cells (PMID 21191767)
